RHEA:26426: CTP synthase (glutamine hydrolyzing) (part 3 of 3)

- Prochlorococcus marinus subsp. pastoris (strain CCMP1986 / NIES-2087 / MED4): pyrG, CTP synthase (Q7UZH7; by sequence model)
- Prosthecochloris aestuarii (strain DSM 271 / SK 413): pyrG, CTP synthase (B4S3A5; by sequence model)
- Proteus mirabilis (strain HI4320): pyrG, CTP synthase (B4EUF6; by sequence model)
- Protochlamydia amoebophila (strain UWE25): pyrG, CTP synthase (Q6MD01; by sequence model)
- Pseudoalteromonas atlantica (strain T6c / ATCC BAA-1087): pyrG, CTP synthase (Q15QR7; by sequence model)
- Pseudoalteromonas translucida (strain TAC 125): pyrG, CTP synthase (Q3IDM3; by sequence model)
- Pseudomonas aeruginosa (strain ATCC 15692 / DSM 22644 / CIP 104116 / JCM 14847 / LMG 12228 / 1C / PRS 101 / PAO1): pyrG, CTP synthase (Q9HXZ4; by sequence model)
- Pseudomonas aeruginosa (strain LESB58): pyrG, CTP synthase (B7V7V1; by sequence model)
- Pseudomonas aeruginosa (strain UCBPP-PA14): pyrG, CTP synthase (Q02RA9; by sequence model)
- Pseudomonas entomophila (strain DSM 28517 / CCUG 61470 / CECT 7985 / L48): pyrG, CTP synthase (Q1I644; by sequence model)
- Pseudomonas fluorescens (strain ATCC BAA-477 / NRRL B-23932 / Pf-5): pyrG, CTP synthase (Q4KHF8; by sequence model)
- Pseudomonas fluorescens (strain Pf0-1): pyrG, CTP synthase (Q3KH94; by sequence model)
- Pseudomonas fluorescens (strain SBW25): pyrG, CTP synthase (C3K6H4; by sequence model)
- Pseudomonas paraeruginosa (strain DSM 24068 / PA7) (Pseudomonas aeruginosa (strain PA7)): pyrG, CTP synthase (A6V1F1; by sequence model)
- Pseudomonas putida (strain ATCC 47054 / DSM 6125 / CFBP 8728 / NCIMB 11950 / KT2440): pyrG, CTP synthase (Q88MG1; by sequence model)
- Pseudomonas putida (strain ATCC 700007 / DSM 6899 / JCM 31910 / BCRC 17059 / LMG 24140 / F1): pyrG, CTP synthase (A5W831; by sequence model)
- Pseudomonas putida (strain GB-1): pyrG, CTP synthase (B0KSB7; by sequence model)
- Pseudomonas putida (strain W619): pyrG, CTP synthase (B1JBP2; by sequence model)
- Pseudomonas savastanoi pv. phaseolicola (strain 1448A / Race 6) (Pseudomonas syringae pv. phaseolicola (strain 1448A / Race 6)): pyrG, CTP synthase (Q48F77; by sequence model)
- Pseudomonas syringae pv. syringae (strain B728a): pyrG, CTP synthase (Q4ZWR0; by sequence model)
- Pseudomonas syringae pv. tomato (strain ATCC BAA-871 / DC3000): pyrG, CTP synthase (Q886M5; by sequence model)
- Psychrobacter arcticus (strain DSM 17307 / VKM B-2377 / 273-4): pyrG, CTP synthase (Q4FR69; by sequence model)
- Psychrobacter cryohalolentis (strain ATCC BAA-1226 / DSM 17306 / VKM B-2378 / K5): pyrG, CTP synthase (Q1Q9K1; by sequence model)
- Psychrobacter sp. (strain PRwf-1): pyrG, CTP synthase (A5WG19; by sequence model)
- Psychromonas ingrahamii (strain DSM 17664 / CCUG 51855 / 37): pyrG, CTP synthase (A1SSQ6; by sequence model)
- Pyrobaculum aerophilum (strain ATCC 51768 / DSM 7523 / JCM 9630 / CIP 104966 / NBRC 100827 / IM2): pyrG, CTP synthase (Q8ZSY7; by sequence model)
- Pyrobaculum calidifontis (strain DSM 21063 / JCM 11548 / VA1): pyrG, CTP synthase (A3MXN2; by sequence model)
- Pyrococcus abyssi (strain GE5 / Orsay): pyrG, CTP synthase (Q9V1S2; by sequence model)
- Pyrococcus furiosus (strain ATCC 43587 / DSM 3638 / JCM 8422 / Vc1): pyrG, CTP synthase (Q8TZY6; by sequence model)
- Pyrococcus horikoshii (strain ATCC 700860 / DSM 12428 / JCM 9974 / NBRC 100139 / OT-3): pyrG, CTP synthase (O59456; by sequence model)
- Ralstonia nicotianae (strain ATCC BAA-1114 / GMI1000) (Ralstonia solanacearum): pyrG, CTP synthase (Q8Y0B8; by sequence model)
- Ralstonia pickettii (strain 12J): pyrG, CTP synthase (B2U9C0; by sequence model)
- Rattus norvegicus (Rat): Ctps2, CTP synthase 2 (Q5U2N0; physiological direction left-to-right; by similarity)
- Rhizobium etli (strain ATCC 51251 / DSM 11541 / JCM 21823 / NBRC 15573 / CFN 42): pyrG, CTP synthase (Q2K871; by sequence model)
- Rhizobium etli (strain CIAT 652): pyrG, CTP synthase (B3Q0M2; by sequence model)
- Rhizobium johnstonii (strain DSM 114642 / LMG 32736 / 3841) (Rhizobium leguminosarum bv. viciae): pyrG, CTP synthase (Q1MGC4; by sequence model)
- Rhizobium leguminosarum bv. trifolii (strain WSM2304): pyrG, CTP synthase (B5ZPZ7; by sequence model)
- Rhizobium meliloti (strain 1021) (Ensifer meliloti) (Sinorhizobium meliloti): pyrG, CTP synthase (Q92QA0; by sequence model)
- Rhizorhabdus wittichii (strain DSM 6014 / CCUG 31198 / JCM 15750 / NBRC 105917 / EY 4224 / RW1) (Sphingomonas wittichii): pyrG, CTP synthase (A5V8U1; by sequence model)
- Rhodococcus jostii (strain RHA1): pyrG, CTP synthase (Q0SI74; by sequence model)
- Rhodococcus opacus (strain B4): pyrG, CTP synthase (C1ASX9; by sequence model)
- Rhodopirellula baltica (strain DSM 10527 / NCIMB 13988 / SH1): pyrG, CTP synthase (Q7UJ86; by sequence model)
- Rhodopseudomonas palustris (strain ATCC BAA-98 / CGA009): pyrG, CTP synthase (Q6N5T4; by sequence model)
- Rhodopseudomonas palustris (strain BisA53): pyrG, CTP synthase (Q07NF1; by sequence model)
- Rhodopseudomonas palustris (strain BisB18): pyrG, CTP synthase (Q215B2; by sequence model)
- Rhodopseudomonas palustris (strain BisB5): pyrG, CTP synthase (Q136D7; by sequence model)
- Rhodopseudomonas palustris (strain HaA2): pyrG, CTP synthase (Q2IWB8; by sequence model)
- Rhodopseudomonas palustris (strain TIE-1): pyrG, CTP synthase (B3Q6M4; by sequence model)
- Rhodospirillum centenum (strain ATCC 51521 / SW): pyrG, CTP synthase (B6IQ27; by sequence model)
- Rhodospirillum rubrum (strain ATCC 11170 / ATH 1.1.1 / DSM 467 / LMG 4362 / NCIMB 8255 / S1): pyrG, CTP synthase (Q2RT58; by sequence model)
- Rickettsia bellii (strain RML369-C): pyrG, CTP synthase (Q1RHU4; by sequence model)
- Rickettsia conorii (strain ATCC VR-613 / Malish 7): pyrG, CTP synthase (Q92I97; by sequence model)
- Rickettsia felis (strain ATCC VR-1525 / URRWXCal2) (Rickettsia azadi): pyrG, CTP synthase (Q4ULX9; by sequence model)
- Rickettsia peacockii (strain Rustic): pyrG, CTP synthase (C4K2E0; by sequence model)
- Rickettsia prowazekii (strain Madrid E): pyrG, CTP synthase (Q9ZDF1; by sequence model)
- Rickettsia rickettsii (strain Iowa): pyrG, CTP synthase (B0BXB3; by sequence model)
- Rickettsia rickettsii (strain Sheila Smith): pyrG, CTP synthase (A8GRV6; by sequence model)
- Rickettsia typhi (strain ATCC VR-144 / Wilmington): pyrG, CTP synthase (Q68WZ6; by sequence model)
- Rippkaea orientalis (strain PCC 8801 / RF-1) (Cyanothece sp. (strain PCC 8801)): pyrG, CTP synthase (B7JVR6; by sequence model)
- Roseiflexus castenholzii (strain DSM 13941 / HLO8): pyrG, CTP synthase (A7NN90; by sequence model)
- Roseiflexus sp. (strain RS-1): pyrG, CTP synthase (A5UXX5; by sequence model)
- Roseobacter denitrificans (strain ATCC 33942 / OCh 114) (Erythrobacter sp. (strain OCh 114)) (Roseobacter denitrificans): pyrG, CTP synthase (Q168S7; by sequence model)
- Rubrobacter xylanophilus (strain DSM 9941 / JCM 11954 / NBRC 16129 / PRD-1): pyrG, CTP synthase (Q1AW18; by sequence model)
- Ruegeria pomeroyi (strain ATCC 700808 / DSM 15171 / DSS-3) (Silicibacter pomeroyi): pyrG, CTP synthase (Q5LTV0; by sequence model)
- Ruegeria sp. (strain TM1040) (Silicibacter sp.): pyrG, CTP synthase (Q1GF61; by sequence model)
- Ruminiclostridium cellulolyticum (strain ATCC 35319 / DSM 5812 / JCM 6584 / H10) (Clostridium cellulolyticum): pyrG, CTP synthase (B8I598; by sequence model)
- Saccharomyces cerevisiae (strain ATCC 204508 / S288c) (Baker's yeast): URA7, CTP synthase 1 (P28274); URA8, CTP synthase 2 (P38627)
- Saccharomyces cerevisiae (strain YJM789) (Baker's yeast): URA8, CTP synthase 2 (A6ZQ59)
- Saccharophagus degradans (strain 2-40 / ATCC 43961 / DSM 17024): pyrG, CTP synthase (Q21LC4; by sequence model)
- Saccharopolyspora erythraea (strain ATCC 11635 / DSM 40517 / JCM 4748 / NBRC 13426 / NCIMB 8594 / NRRL 2338): pyrG, CTP synthase (A4FKA9; by sequence model)
- Salinibacter ruber (strain DSM 13855 / M31): pyrG, CTP synthase (Q2S538; by sequence model)
- Salmonella agona (strain SL483): pyrG, CTP synthase (B5F4P0; by sequence model)
- Salmonella arizonae (strain ATCC BAA-731 / CDC346-86 / RSK2980): pyrG, CTP synthase (A9MF10; by sequence model)
- Salmonella choleraesuis (strain SC-B67): pyrG, CTP synthase (Q57KG9; by sequence model)
- Salmonella dublin (strain CT_02021853): pyrG, CTP synthase (B5FTV0; by sequence model)
- Salmonella enteritidis PT4 (strain P125109): pyrG, CTP synthase (B5QW41; by sequence model)
- Salmonella gallinarum (strain 287/91 / NCTC 13346): pyrG, CTP synthase (B5RDS6; by sequence model)
- Salmonella heidelberg (strain SL476): pyrG, CTP synthase (B4TFZ2; by sequence model)
- Salmonella newport (strain SL254): pyrG, CTP synthase (B4T484; by sequence model)
- Salmonella paratyphi A (strain AKU_12601): pyrG, CTP synthase (B5BF03; by sequence model)
- Salmonella paratyphi A (strain ATCC 9150 / SARB42): pyrG, CTP synthase (Q5PEJ0; by sequence model)
- Salmonella paratyphi B (strain ATCC BAA-1250 / SPB7): pyrG, CTP synthase (A9N2F5; by sequence model)
- Salmonella paratyphi C (strain RKS4594): pyrG, CTP synthase (C0PXD6; by sequence model)
- Salmonella schwarzengrund (strain CVM19633): pyrG, CTP synthase (B4TTY6; by sequence model)
- Salmonella typhi: pyrG, CTP synthase (P65922; by sequence model)
- Salmonella typhimurium (strain LT2 / SGSC1412 / ATCC 700720): pyrG, CTP synthase (P65921; by sequence model)
- Schizosaccharomyces pombe (strain 972 / ATCC 24843) (Fission yeast): ura7, CTP synthase (O42644)
- Serratia proteamaculans (strain 568): pyrG, CTP synthase (A8G9W0; by sequence model)
- Shewanella amazonensis (strain ATCC BAA-1098 / SB2B): pyrG, CTP synthase (A1S4D6; by sequence model)
- Shewanella baltica (strain OS155 / ATCC BAA-1091): pyrG, CTP synthase (A3D796; by sequence model)
- Shewanella baltica (strain OS185): pyrG, CTP synthase (A6WR29; by sequence model)
- Shewanella baltica (strain OS195): pyrG, CTP synthase (A9KYH1; by sequence model)
- Shewanella baltica (strain OS223): pyrG, CTP synthase (B8E8T0; by sequence model)
- Shewanella denitrificans (strain OS217 / ATCC BAA-1090 / DSM 15013): pyrG, CTP synthase (Q12PZ5; by sequence model)
- Shewanella frigidimarina (strain NCIMB 400): pyrG, CTP synthase (Q086B1; by sequence model)
- Shewanella halifaxensis (strain HAW-EB4): pyrG, CTP synthase (B0TK03; by sequence model)
- Shewanella loihica (strain ATCC BAA-1088 / PV-4): pyrG, CTP synthase (A3QC76; by sequence model)
- Shewanella oneidensis (strain ATCC 700550 / JCM 31522 / CIP 106686 / LMG 19005 / NCIMB 14063 / MR-1): pyrG, CTP synthase (Q8EBQ9; by sequence model)
- Shewanella pealeana (strain ATCC 700345 / ANG-SQ1): pyrG, CTP synthase (A8H1S4; by sequence model)
- Shewanella putrefaciens (strain CN-32 / ATCC BAA-453): pyrG, CTP synthase (A4Y944; by sequence model)
- Shewanella sediminis (strain HAW-EB3): pyrG, CTP synthase (A8FSS7; by sequence model)
- Shewanella sp. (strain ANA-3): pyrG, CTP synthase (A0KU81; by sequence model)
- Shewanella sp. (strain MR-4): pyrG, CTP synthase (Q0HL73; by sequence model)
- Shewanella sp. (strain MR-7): pyrG, CTP synthase (Q0HXH1; by sequence model)
- Shewanella sp. (strain W3-18-1): pyrG, CTP synthase (A1RHF2; by sequence model)
- Shewanella woodyi (strain ATCC 51908 / MS32): pyrG, CTP synthase (B1KPT7; by sequence model)
- Shigella boydii serotype 18 (strain CDC 3083-94 / BS512): pyrG, CTP synthase (B2TZF3; by sequence model)
- Shigella boydii serotype 4 (strain Sb227): pyrG, CTP synthase (Q31XL0; by sequence model)
- Shigella dysenteriae serotype 1 (strain Sd197): pyrG, CTP synthase (Q32CD5; by sequence model)
- Shigella flexneri: pyrG, CTP synthase (P0A7E8; by sequence model)
- Shigella flexneri serotype 5b (strain 8401): pyrG, CTP synthase (Q0T1P8; by sequence model)
- Shigella sonnei (strain Ss046): pyrG, CTP synthase (Q3YY76; by sequence model)
- Shouchella clausii (strain KSM-K16) (Alkalihalobacillus clausii): pyrG, CTP synthase (Q5WB43; by sequence model)
- Sinorhizobium medicae (strain WSM419) (Ensifer medicae): pyrG, CTP synthase (A6U8E2; by sequence model)
- Sodalis glossinidius (strain morsitans): pyrG, CTP synthase (Q2NVN8; by sequence model)
- Sphingopyxis alaskensis (strain DSM 13593 / LMG 18877 / RB2256) (Sphingomonas alaskensis): pyrG, CTP synthase (Q1GTY6; by sequence model)
- Spiroplasma citri: pyrG, CTP synthase (P52200; by sequence model)
- Staphylococcus aureus (strain COL): pyrG, CTP synthase (Q5HE73; by sequence model)
- Staphylococcus aureus (strain JH1): pyrG, CTP synthase (A6U3L2; by sequence model)
- Staphylococcus aureus (strain JH9): pyrG, CTP synthase (A5IUS2; by sequence model)
- Staphylococcus aureus (strain MRSA252): pyrG, CTP synthase (Q6GEU8; by sequence model)
- Staphylococcus aureus (strain MSSA476): pyrG, CTP synthase (Q6G7I3; by sequence model)
- Staphylococcus aureus (strain MW2): pyrG, CTP synthase (P65924; by sequence model)
- Staphylococcus aureus (strain Mu3 / ATCC 700698): pyrG, CTP synthase (A7X4X7; by sequence model)
- Staphylococcus aureus (strain Mu50 / ATCC 700699): pyrG, CTP synthase (P65923; by sequence model)
- Staphylococcus aureus (strain N315): pyrG, CTP synthase (P99072; by sequence model)
- Staphylococcus aureus (strain NCTC 8325 / PS 47): pyrG, CTP synthase (Q2FWD1; by sequence model)
- Staphylococcus aureus (strain Newman): pyrG, CTP synthase (A6QIX1; by sequence model)
- Staphylococcus aureus (strain USA300 / TCH1516): pyrG, CTP synthase (A8YY92; by sequence model)
- Staphylococcus aureus (strain USA300): pyrG, CTP synthase (Q2FF01; by sequence model)
- Staphylococcus aureus (strain bovine RF122 / ET3-1): pyrG, CTP synthase (Q2YUM6; by sequence model)
- Staphylococcus carnosus (strain TM300): pyrG, CTP synthase (B9DME0; by sequence model)
- Staphylococcus epidermidis (strain ATCC 12228 / FDA PCI 1200): pyrG, CTP synthase (Q8CNI2; by sequence model)
- Staphylococcus epidermidis (strain ATCC 35984 / DSM 28319 / BCRC 17069 / CCUG 31568 / BM 3577 / RP62A): pyrG, CTP synthase (Q5HM95; by sequence model)
- Staphylococcus haemolyticus (strain JCSC1435): pyrG, CTP synthase (Q4L808; by sequence model)
- Staphylococcus saprophyticus subsp. saprophyticus (strain ATCC 15305 / DSM 20229 / NCIMB 8711 / NCTC 7292 / S-41): pyrG, CTP synthase (Q49Z73; by sequence model)
- Stenotrophomonas maltophilia (strain K279a): pyrG, CTP synthase (B2FK84; by sequence model)
- Stenotrophomonas maltophilia (strain R551-3): pyrG, CTP synthase (B4SR82; by sequence model)
- Streptococcus agalactiae serotype III (strain NEM316): pyrG, CTP synthase (Q8E7P8; by sequence model)
- Streptococcus agalactiae serotype Ia (strain ATCC 27591 / A909 / CDC SS700): pyrG, CTP synthase (Q3K3S2; by sequence model)
- Streptococcus agalactiae serotype V (strain ATCC BAA-611 / 2603 V/R): pyrG, CTP synthase (Q8E290; by sequence model)
- Streptococcus equi subsp. equi (strain 4047): pyrG, CTP synthase (C0M8K6; by sequence model)
- Streptococcus equi subsp. zooepidemicus (strain H70): pyrG, CTP synthase (C0MFQ9; by sequence model)
- Streptococcus gordonii (strain Challis / ATCC 35105 / BCRC 15272 / CH1 / DL1 / V288): pyrG, CTP synthase (A8AZ08; by sequence model)
- Streptococcus mutans serotype c (strain ATCC 700610 / UA159): pyrG, CTP synthase (Q8DWG1; by sequence model)
- Streptococcus pneumoniae (strain ATCC BAA-255 / R6): pyrG, CTP synthase (Q8DQY0; by sequence model)
- Streptococcus pneumoniae serotype 4 (strain ATCC BAA-334 / TIGR4): pyrG, CTP synthase (Q97S93; by sequence model)
- Streptococcus pyogenes serotype M1: pyrG, CTP synthase (P65925; by sequence model)
- Streptococcus pyogenes serotype M12 (strain MGAS2096): pyrG, CTP synthase (Q1J9X6; by sequence model)
- Streptococcus pyogenes serotype M12 (strain MGAS9429): pyrG, CTP synthase (Q1JK23; by sequence model)
- Streptococcus pyogenes serotype M18 (strain MGAS8232): pyrG, CTP synthase (Q8NZF8; by sequence model)
- Streptococcus pyogenes serotype M2 (strain MGAS10270): pyrG, CTP synthase (Q1JF16; by sequence model)
- Streptococcus pyogenes serotype M28 (strain MGAS6180): pyrG, CTP synthase (Q48RF1; by sequence model)
- Streptococcus pyogenes serotype M3 (strain ATCC BAA-595 / MGAS315): pyrG, CTP synthase (P0DD70; by sequence model)
- Streptococcus pyogenes serotype M3 (strain SSI-1): pyrG, CTP synthase (P0DD71; by sequence model)
- Streptococcus pyogenes serotype M4 (strain MGAS10750): pyrG, CTP synthase (Q1J4X1; by sequence model)
- Streptococcus pyogenes serotype M6 (strain ATCC BAA-946 / MGAS10394): pyrG, CTP synthase (Q5XA10; by sequence model)
- Streptococcus sanguinis (strain SK36): pyrG, CTP synthase (A3CQB0; by sequence model)
- Streptococcus thermophilus (strain ATCC BAA-250 / LMG 18311): pyrG, CTP synthase (Q5M6C0; by sequence model)
- Streptococcus thermophilus (strain CNRZ 1066): pyrG, CTP synthase (Q5M1S7; by sequence model)
- Streptomyces avermitilis (strain ATCC 31267 / DSM 46492 / JCM 5070 / NBRC 14893 / NCIMB 12804 / NRRL 8165 / MA-4680): pyrG, CTP synthase (Q829A7; by sequence model)
- Streptomyces coelicolor (strain ATCC BAA-471 / A3(2) / M145): pyrG, CTP synthase (Q9S224; by sequence model)
- Streptomyces griseus subsp. griseus (strain JCM 4626 / CBS 651.72 / NBRC 13350 / KCC S-0626 / ISP 5235): pyrG, CTP synthase (B1W203; by sequence model)
- Stutzerimonas stutzeri (strain A1501) (Pseudomonas stutzeri): pyrG, CTP synthase (A4VJT9; by sequence model)
- Sulfolobus acidocaldarius (strain ATCC 33909 / DSM 639 / JCM 8929 / NBRC 15157 / NCIMB 11770): pyrG, CTP synthase (Q4JAK8; by sequence model)
- Sulfurimonas denitrificans (strain ATCC 33889 / DSM 1251) (Thiomicrospira denitrificans (strain ATCC 33889 / DSM 1251)): pyrG, CTP synthase (Q30NS7; by sequence model)
- Sulfurisphaera tokodaii (strain DSM 16993 / JCM 10545 / NBRC 100140 / 7) (Sulfolobus tokodaii): pyrG, CTP synthase (Q976E9; by sequence model)
- Symbiobacterium thermophilum (strain DSM 24528 / JCM 14929 / IAM 14863 / T): pyrG, CTP synthase (Q67TG8; by sequence model)
- Synechococcus elongatus (strain ATCC 33912 / PCC 7942 / FACHB-805) (Anacystis nidulans R2): pyrG, CTP synthase (Q54775; by sequence model)
- Synechococcus sp. (strain ATCC 27144 / PCC 6301 / SAUG 1402/1) (Anacystis nidulans): pyrG, CTP synthase (Q5N040; by sequence model)
- Synechococcus sp. (strain CC9311): pyrG, CTP synthase (Q0I677; by sequence model)
- Synechococcus sp. (strain CC9605): pyrG, CTP synthase (Q3AGF7; by sequence model)
- Synechococcus sp. (strain CC9902): pyrG, CTP synthase (Q3AUG4; by sequence model)
- Synechococcus sp. (strain JA-2-3B'a(2-13)) (Cyanobacteria bacterium Yellowstone B-Prime): pyrG, CTP synthase (Q2JLG7; by sequence model)
- Synechococcus sp. (strain JA-3-3Ab) (Cyanobacteria bacterium Yellowstone A-Prime): pyrG, CTP synthase (Q2JUH1; by sequence model)
- Synechococcus sp. (strain RCC307): pyrG, CTP synthase (A5GWT6; by sequence model)
- Synechococcus sp. (strain WH7803): pyrG, CTP synthase (A5GPM2; by sequence model)
- Synechocystis sp. (strain ATCC 27184 / PCC 6803 / Kazusa): pyrG, CTP synthase (P74208; by sequence model)
- Syntrophomonas wolfei subsp. wolfei (strain DSM 2245B / Goettingen): pyrG, CTP synthase (Q0AU97; by sequence model)
- Syntrophotalea carbinolica (strain DSM 2380 / NBRC 103641 / GraBd1) (Pelobacter carbinolicus): pyrG, CTP synthase (Q3A371; by sequence model)
- Syntrophus aciditrophicus (strain SB): pyrG, CTP synthase (Q2LRK2; by sequence model)
- Thermobifida fusca (strain YX): pyrG, CTP synthase (Q47QN2; by sequence model)
- Thermococcus gammatolerans (strain DSM 15229 / JCM 11827 / EJ3): pyrG, CTP synthase (C5A7F1; by sequence model)
- Thermococcus kodakarensis (strain ATCC BAA-918 / JCM 12380 / KOD1) (Pyrococcus kodakaraensis (strain KOD1)): pyrG, CTP synthase (Q5JGF1; by sequence model)
- Thermococcus onnurineus (strain NA1): pyrG, CTP synthase (B6YTF0; by sequence model)
- Thermomicrobium roseum (strain ATCC 27502 / DSM 5159 / P-2): pyrG, CTP synthase (B9L1H7; by sequence model)
- Thermoplasma acidophilum (strain ATCC 25905 / DSM 1728 / JCM 9062 / NBRC 15155 / AMRC-C165): pyrG, CTP synthase (Q9HM27; by sequence model)
- Thermoplasma volcanium (strain ATCC 51530 / DSM 4299 / JCM 9571 / NBRC 15438 / GSS1): pyrG, CTP synthase (Q97CR8; by sequence model)
- Thermosipho africanus (strain TCF52B): pyrG, CTP synthase (B7IH88; by sequence model)
- Thermosynechococcus vestitus (strain NIES-2133 / IAM M-273 / BP-1): pyrG, CTP synthase (Q8DKT7; by sequence model)
- Thermotoga maritima (strain ATCC 43589 / DSM 3109 / JCM 10099 / NBRC 100826 / MSB8): pyrG, CTP synthase (Q9WZR0; by sequence model)
- Thermus thermophilus (strain ATCC BAA-163 / DSM 7039 / HB27): pyrG, CTP synthase (Q72IN0; by sequence model)
- Thioalkalivibrio sulfidiphilus (strain HL-EbGR7): pyrG, CTP synthase (B8GQ73; by sequence model)
- Thiobacillus denitrificans (strain ATCC 25259 / T1): pyrG, CTP synthase (Q3SL45; by sequence model)
- Tolumonas auensis (strain DSM 9187 / NBRC 110442 / TA 4): pyrG, CTP synthase (C4LBR2; by sequence model)
- Treponema denticola (strain ATCC 35405 / DSM 14222 / CIP 103919 / JCM 8153 / KCTC 15104): pyrG, CTP synthase (Q73J84; by sequence model)
- Treponema pallidum (strain DSM 117211 / Nichols): pyrG, CTP synthase (O83327; by sequence model)
- Treponema pallidum subsp. pallidum (strain SS14): pyrG, CTP synthase (B2S2Q3; by sequence model)
- Trichlorobacter lovleyi (strain ATCC BAA-1151 / DSM 17278 / SZ) (Geobacter lovleyi): pyrG, CTP synthase (B3EAK5; by sequence model)
- Trichodesmium erythraeum (strain IMS101): pyrG, CTP synthase (Q110M9; by sequence model)
- Trichormus variabilis (strain ATCC 29413 / PCC 7937) (Anabaena variabilis): pyrG, CTP synthase (Q3MAV1; by sequence model)
- Tropheryma whipplei (strain TW08/27) (Whipple's bacillus): pyrG, CTP synthase (Q83IC4; by sequence model)
- Tropheryma whipplei (strain Twist) (Whipple's bacillus): pyrG, CTP synthase (Q83GX8; by sequence model)
- Ureaplasma parvum serovar 3 (strain ATCC 700970): pyrG, Putative CTP synthase (Q9PQK7; by similarity)
- Variovorax paradoxus (strain S110): pyrG, CTP synthase (C5CSV3; by sequence model)
- Verminephrobacter eiseniae (strain EF01-2): pyrG, CTP synthase (A1WL89; by sequence model)
- Vibrio atlanticus (strain LGP32) (Vibrio splendidus (strain Mel32)): pyrG, CTP synthase (B7VK69; by sequence model)
- Vibrio campbellii (strain ATCC BAA-1116): pyrG, CTP synthase (A7MTS6; by sequence model)
- Vibrio cholerae serotype O1 (strain ATCC 39315 / El Tor Inaba N16961): pyrG, CTP synthase (Q9KPC4; by sequence model)
- Vibrio cholerae serotype O1 (strain ATCC 39541 / Classical Ogawa 395 / O395): pyrG, CTP synthase (A5F5I4; by sequence model)
- Vibrio cholerae serotype O1 (strain M66-2): pyrG, CTP synthase (C3LQZ1; by sequence model)
- Vibrio parahaemolyticus serotype O3:K6 (strain RIMD 2210633): pyrG, CTP synthase (Q87LP9; by sequence model)
- Vibrio vulnificus (strain CMCP6): pyrG, CTP synthase (Q8DC63; by sequence model)
- Vibrio vulnificus (strain YJ016): pyrG, CTP synthase (Q7MHQ0; by sequence model)
- Wigglesworthia glossinidia brevipalpis: pyrG, CTP synthase (Q8D2K0; by sequence model)
- Wolbachia pipientis wMel: pyrG, CTP synthase (Q73HS5; by sequence model)
- Wolbachia sp. subsp. Brugia malayi (strain TRS): pyrG, CTP synthase (Q5GTB4; by sequence model)
- Wolinella succinogenes (strain ATCC 29543 / DSM 1740 / CCUG 13145 / JCM 31913 / LMG 7466 / NCTC 11488 / FDC 602W) (Vibrio succinogenes): pyrG, CTP synthase (Q7MAI3; by sequence model)
- Xanthomonas campestris pv. campestris (strain 8004): pyrG, CTP synthase (Q4UTN9; by sequence model)
- Xanthomonas campestris pv. campestris (strain ATCC 33913 / DSM 3586 / NCPPB 528 / LMG 568 / P 25): pyrG, CTP synthase (Q8P9Z6; by sequence model)
- Xanthomonas campestris pv. campestris (strain B100): pyrG, CTP synthase (B0RUK3; by sequence model)
- Xanthomonas citri pv. citri (strain 306): pyrG, CTP synthase (Q8PLS3; by sequence model)
- Xanthomonas euvesicatoria pv. vesicatoria (strain 85-10) (Xanthomonas campestris pv. vesicatoria): pyrG, CTP synthase (Q3BUT3; by sequence model)
- Xanthomonas oryzae pv. oryzae (strain KACC10331 / KXO85): pyrG, CTP synthase (Q5GYK0; by sequence model)
- Xanthomonas oryzae pv. oryzae (strain MAFF 311018): pyrG, CTP synthase (Q2P1K5; by sequence model)
- Xanthomonas oryzae pv. oryzae (strain PXO99A): pyrG, CTP synthase (B2SUA3; by sequence model)
- Xenopus laevis (African clawed frog): ctps1-a, CTP synthase 1-A (Q5XHA8; physiological direction left-to-right; by similarity); ctps2, CTP synthase 2 (Q6GME1; physiological direction left-to-right; by similarity); ctps1-b, CTP synthase 1-B (Q7ZXP9; physiological direction left-to-right; by similarity)
- Xylella fastidiosa (strain 9a5c): pyrG, CTP synthase (Q9PDU1; by sequence model)
- Xylella fastidiosa (strain M12): pyrG, CTP synthase (B0U656; by sequence model)
- Xylella fastidiosa (strain M23): pyrG, CTP synthase (B2I935; by sequence model)
- Xylella fastidiosa (strain Temecula1 / ATCC 700964): pyrG, CTP synthase (Q87DY8; by sequence model)
- Yersinia enterocolitica serotype O:8 / biotype 1B (strain NCTC 13174 / 8081): pyrG, CTP synthase (A1JJR3; by sequence model)
- Yersinia pestis: pyrG, CTP synthase (Q8ZBN1; by sequence model)
- Yersinia pestis (strain Pestoides F): pyrG, CTP synthase (A4TPY0; by sequence model)
- Yersinia pestis bv. Antiqua (strain Angola): pyrG, CTP synthase (A9R1D2; by sequence model)
- Yersinia pestis bv. Antiqua (strain Antiqua): pyrG, CTP synthase (Q1C3Y5; by sequence model)
- Yersinia pestis bv. Antiqua (strain Nepal516): pyrG, CTP synthase (Q1CLT3; by sequence model)
- Yersinia pseudotuberculosis serotype I (strain IP32953): pyrG, CTP synthase (Q66ED9; by sequence model)
- Yersinia pseudotuberculosis serotype IB (strain PB1/+): pyrG, CTP synthase (B2K560; by sequence model)
- Yersinia pseudotuberculosis serotype O:1b (strain IP 31758): pyrG, CTP synthase (A7FLZ6; by sequence model)
- Yersinia pseudotuberculosis serotype O:3 (strain YPIII): pyrG, CTP synthase (B1JK10; by sequence model)
- Zymomonas mobilis subsp. mobilis (strain ATCC 31821 / ZM4 / CP4): pyrG, CTP synthase (Q5NQB9; by sequence model)

Literature: PMID:4550560, PMID:11500486, PMID:2933396, PMID:2532543, PMID:13367044
